Propranolol
Oryctolagus cuniculus, Comparative Toxicogenomics Database, MeSH D011433

Propranolol binds to protein:
- ADRB1, ADRB2 (PMID 2462161)

Propranolol results in decreased activity of protein:
- HCN4 (PMID 19498275)

Interactions in context:
- Propranolol inhibits the reaction [Dihydroalprenolol binds to ADRB1 protein] (PMID 2462161)
- Propranolol inhibits the reaction [CGP 12177 binds to ADRB2 protein] (PMID 2462161)
- Propranolol inhibits the reaction [Dihydroalprenolol binds to ADRB2 protein] (PMID 2462161)

Effects on cell and tissue processes:
- Propranolol results in decreased glycolytic process, in Heart (PMID 947206)
- Indomethacin inhibits the reaction [Propranolol results in decreased regulation of blood pressure], in Cardiovascular System (PMID 11990067)
- Propranolol results in decreased regulation of blood pressure, in Cardiovascular System (PMID 11990067)
- Propranolol results in decreased regulation of heart rate, in Heart (PMID 11990067)
- [Indomethacin co-treated with Propranolol] results in increased vasoconstriction, in Blood Vessels (PMID 11990067)
